Reaction: 1-Alkyl-sn-glycero-3-phosphoethanolamine (MNXM1108124) + H2O (WATER) = ethanolamine (MNXM218) + 1-Alkyl-sn-glycero-3-phosphate (MNXM730106)
Not balanced or not checked.

The same reaction in each source database:
- ModelSEED: H2O + 1-Alkyl-sn-glycero-3-phosphoethanolamine = H+ + Aminoethanol + 1-Alkyl-sn-glycero-3-phosphate

Names: 1-Alkyl-sn-glycero-3-phosphoethanolamine ethanolaminehydrolase; R04362; alkylglycerophosphoethanolamine phosphodiesterase
EC numbers: 3.1.4.39 (alkylglycerophosphoethanolamine phosphodiesterase)
Source identifiers: ModelSEED rxn06665
MetaNetX MNXR148683
